Organism: Parabacteroides distasonis (strain ATCC 8503 / DSM 20701 / CIP 104284 / JCM 5825 / NCTC 11152)

Sub-pathway: biotin from 7,8-diaminononanoate
Step 2 of 2: Biotin synthase, gene bioB (BDI_1913), UniProt A6LD84, EC 2.8.1.6
  (4R,5S)-dethiobiotin + (sulfur carrier)-SH + 2 reduced [2Fe-2S]-[ferredoxin] + 2 S-adenosyl-L-methionine = (sulfur carrier)-H + biotin + 2 5'-deoxyadenosine + 2 L-methionine + 2 oxidized [2Fe-2S]-[ferredoxin] [RHEA:22060]
  Cofactors: [4Fe-4S] cluster, [2Fe-2S] cluster
  Function: Catalyzes the conversion of dethiobiotin (DTB) to biotin by the insertion of a sulfur atom into dethiobiotin via a radical-based mechanism.
  Evidence for the pathway: by sequence model

Pathway: biotin biosynthesis (cofactor biosynthesis) in Parabacteroides distasonis (strain ATCC 8503 / DSM 20701 / CIP 104284 / JCM 5825 / NCTC 11152).
